Equation: AMP + phosphate = alpha-D-ribose 1,5-bisphosphate + adenine
Left side:
- AMP [adenosine 5'-monophosphate(2−)]: CHEBI:456215; formula C10H12N5O7P, charge -2; SMILES Nc1ncnc2c1ncn2[C@@H]1O[C@H](COP(=O)([O-])[O-])[C@@H](O)[C@H]1O
- phosphate [hydrogenphosphate]: CHEBI:43474; formula HO4P, charge -2; SMILES O=P([O-])([O-])O
Right side:
- alpha-D-ribose 1,5-bisphosphate [α-D-ribose 1,5-bisphosphate(4−)]: CHEBI:68688; formula C5H8O11P2, charge -4; SMILES O=P([O-])([O-])OC[C@H]1O[C@H](OP(=O)([O-])[O-])[C@H](O)[C@@H]1O
- adenine: CHEBI:16708; formula C5H5N5, charge 0; SMILES Nc1ncnc2[nH]cnc12
Reaction SMILES (left to right): NC1=NC=NC2=C1N=CN2[C@@H]1O[C@H](COP(=O)([O-])[O-])[C@@H](O)[C@H]1O.O=P([O-])([O-])O>>O=P([O-])([O-])OC[C@H]1O[C@H](OP(=O)([O-])[O-])[C@H](O)[C@@H]1O.NC1=C2N=CNC2=NC=N1
Status: approved, chemically balanced.

Enzymes curated in Swiss-Prot (29 proteins, 28 organisms):
- Thermococcus kodakarensis (strain ATCC BAA-918 / JCM 12380 / KOD1) (Pyrococcus kodakaraensis (strain KOD1)): deoA (Q5JCX3; experimental; PMID:17303759, PMID:23065974)
- Archaeoglobus fulgidus (strain ATCC 49558 / DSM 4304 / JCM 9628 / NBRC 100126 / VC-16): AF_1342 (O28927; by sequence model); AF_1341 (O28928; by sequence model)
- Hyperthermus butylicus (strain DSM 5456 / JCM 9403 / PLM1-5): Hbut_0381 (A2BJU0; by sequence model)
- Methanocaldococcus jannaschii (strain ATCC 43067 / DSM 2661 / JAL-1 / JCM 10045 / NBRC 100440) (Methanococcus jannaschii): MJ0667 (Q58081; by sequence model)
- Methanocella arvoryzae (strain DSM 22066 / NBRC 105507 / MRE50): UNCMA_17660 (Q0W5A8; by sequence model)
- Methanococcoides burtonii (strain DSM 6242 / NBRC 107633 / OCM 468 / ACE-M): Mbur_0255 (Q12Z64; by sequence model)
- Methanococcus aeolicus (strain ATCC BAA-1280 / DSM 17508 / OCM 812 / Nankai-3): Maeo_0618 (A6UUN0; by sequence model)
- Methanococcus maripaludis (strain C5 / ATCC BAA-1333): MmarC5_1346 (A4FZL0; by sequence model)
- Methanococcus maripaludis (strain C6 / ATCC BAA-1332): MmarC6_0624 (A9A6M7; by sequence model)
- Methanococcus maripaludis (strain C7 / ATCC BAA-1331): MmarC7_1329 (A6VIW6; by sequence model)
- Methanococcus maripaludis (strain DSM 14266 / JCM 13030 / NBRC 101832 / S2 / LL): MMP0327 (Q6M0E4; by sequence model)
- Methanococcus vannielii (strain ATCC 35089 / DSM 1224 / JCM 13029 / OCM 148 / SB): Mevan_1338 (A6URW3; by sequence model)
- Methanocorpusculum labreanum (strain ATCC 43576 / DSM 4855 / Z): Mlab_0067 (A2SPI9; by sequence model)
- Methanoculleus marisnigri (strain ATCC 35101 / DSM 1498 / JR1): Memar_0551 (A3CSY4; by sequence model)
- Methanoregula boonei (strain DSM 21154 / JCM 14090 / 6A8): Mboo_0523 (A7I5N0; by sequence model)
- Methanosarcina acetivorans (strain ATCC 35395 / DSM 2834 / JCM 12185 / C2A): MA_3242 (Q8TL01; by sequence model)
- Methanosarcina barkeri (strain Fusaro / DSM 804): Mbar_A3188 (Q466X0; by sequence model)
- Methanosarcina mazei (strain ATCC BAA-159 / DSM 3647 / Goe1 / Go1 / JCM 11833 / OCM 88) (Methanosarcina frisia): MM_0087 (Q8Q0P9; by sequence model)
- Methanospirillum hungatei JF-1 (strain ATCC 27890 / DSM 864 / NBRC 100397 / JF-1): Mhun_2262 (Q2FTS5; by sequence model)
- Methanothrix thermoacetophila (strain DSM 6194 / JCM 14653 / NBRC 101360 / PT) (Methanosaeta thermophila): Mthe_0462 (A0B6C9; by sequence model)
- Natronomonas pharaonis (strain ATCC 35678 / DSM 2160 / CIP 103997 / JCM 8858 / NBRC 14720 / NCIMB 2260 / Gabara) (Halobacterium pharaonis): deoA (Q3IP82; by sequence model)
- Pyrococcus abyssi (strain GE5 / Orsay): deoA (Q9V163; by sequence model)
- Pyrococcus furiosus (strain ATCC 43587 / DSM 3638 / JCM 8422 / Vc1): PF1607 (Q8U0I2; by sequence model)
- Pyrococcus horikoshii (strain ATCC 700860 / DSM 12428 / JCM 9974 / NBRC 100139 / OT-3): PH1598 (O59251; by sequence model)
- Thermococcus gammatolerans (strain DSM 15229 / JCM 11827 / EJ3): TGAM_1786 (C5A1L9; by sequence model)
- Thermococcus onnurineus (strain NA1): TON_1062 (B6YWT7; by sequence model)
- Thermococcus sibiricus (strain DSM 12597 / MM 739): TSIB_0680 (C6A2A0; by sequence model)
- Thermofilum pendens (strain DSM 2475 / Hrk 5): Tpen_0093 (A1RWC3; by sequence model)

Literature: PMID:17303759, PMID:23065974

Enzyme classification: EC 2.4.2.57, AMP phosphorylase
Cross-references: MetaCyc RXN-8800
Rhea entry RHEA:36975.
